ZBTB6 (zinc finger and BTB domain containing 6)
Signalling relations curated in SPIKE. Organism: Homo sapiens.

- Interacts with: SKIL (Y2H) [PMID 15231748]; ATF7IP (Y2H) [PMID 15231748]